kauralexin biosynthesis

Organisms with evidence: Zea mays
Source: MetaCyc
The source copy stores no step order; order and directions below are inferred from shared metabolites.

Reaction steps:
1. geranylgeranyl diphosphate => (-)-ent-copalyl diphosphate (EC 5.5.1.13; 5.5.1.13-RXN)
   enzyme: ent-copalyl diphosphate synthase [Oryza sativa], encoded by CPS1 (Os02g0278700), Cyc2 (Os02g0571100)
   enzyme: ent-kaurene synthase [Physcomitrella patens], encoded by CPS/KS (Pp1s130_5V6.1)
   enzyme: ent-copalyl diphosphate synthase [Zea mays], encoded by AN2 (ZEAMMB73_Zm00001d029648)
   enzyme: ent-copalyl diphosphate synthase [Arabidopsis thaliana], encoded by CPS (At4g02780); located in chloroplast
2. (-)-ent-copalyl diphosphate => diphosphate + ent-kaurene (EC 4.2.3.19; 4.2.3.19-RXN)
   enzyme: ent-kaurene synthase [Zea mays], encoded by TPS1 (GRMZM2G049538)
   enzyme: ent-kaurene synthase, gene not recorded (protein ent-kaurene synthase B)
   enzyme: ent-kaurene synthase [Arabidopsis thaliana], encoded by KS1 (At1g79460); located in chloroplast
   enzyme: ent-kaurene synthase [Cucurbita maxima], encoded by KSB
3. ent-kaurene + H+ + NADPH + oxygen => kauralexin A1 + H2O + NADP+ (EC 1.14.13.-; RXN-12599)
   no enzyme is linked to this step in the database
4. kauralexin A1 + oxygen => kauralexin A3 + H2O (EC 1.13.12.-; RXN-12597)
   no enzyme is linked to this step in the database
5. kauralexin A3 + NADPH + oxygen => NADP+ + H2O + kauralexin A2 (EC 1.14.13.-; RXN-12598)
   no enzyme is linked to this step in the database
6. (-)-ent-copalyl diphosphate => diphosphate + ent-isokaurene (EC 4.2.3.103; RXN-12593)
   enzyme: ent-isokaurene synthase [Oryza sativa], encoded by KSL6 (Os02g0571800), KSL5i (OsI_007599)
   follows step 1
7. ent-isokaurene + H+ + NADPH + oxygen => kauralexin B1 + H2O + NADP+ (EC 1.14.13.-; RXN-12602)
   no enzyme is linked to this step in the database
8. kauralexin B1 + oxygen => kauralexin B3 + H2O (EC 1.13.12.-; RXN-12600)
   no enzyme is linked to this step in the database
9. kauralexin B3 + NADPH + oxygen => NADP+ + H2O + kauralexin B2 (EC 1.14.13.-; RXN-12601)
   no enzyme is linked to this step in the database

Genes (10): CPS1, CPS/KS, AN2, Cyc2, CPS, TPS1, KS1, KSB, KSL6, KSL5i

Identifier: PWY-6887
Pathway class: Diterpenoid Biosynthesis; Terpenoid Phytoalexin Biosynthesis
Sub-pathways: ent-kaurene biosynthesis I
Expected taxonomic range: Embryophyta
Expected taxonomic range: Embryophyta
References: PMID 11722763, 16660976, 20351109, 12127586, 21402917, 17141283

Summary:
General Background

Kauralexins are a class of ent-kaurene-related diterpenoid defense compounds found in maize. They are produced in response to a variety of biotic threats, including the larvae of the European corn borer Ostrinia nubilalis and fungi such as Rhizopus microsporus and Fusarium graminearum. Jasmonic acid and ethylene can also work synergistically to promote kauralexin production. Kauralexins can also be detected in the scutella of 19 diverse maize inbred lines suggesting that these compounds are broadly or universally expressed among all maize varieties [PMID 21402917].

Importantly, at low concentrations, kauralexin A3 and kauralexin B3 reduce the growth of R. microsporus and C.graminicola. In addition, in choice and nonchoice assays Ostrinia nubilalis consume less tissue treated with these compounds than untreated control tissue, indicating that kauralexins also have anti-feedant properties [PMID 21402917].

About This Pathway

Although many of the compounds in this pathway have been identified experimentally, notably kauralexin A1, A2, A3, and B1, B2, and B3 [PMID 21402917] the overall pathway scheme is proposed largely based on the sequence of enzymatic activities observed in other terpenoid biosynthetic routes, such as juvenile hormone III biosynthesis I.

Several lines of evidence suggest that kauralexin production depends on the activity of An2, including the increased level of An2 transcripts that accumulate prior to kauralexin accumulation [PMID 21402917].

Tranformation of ent-CPP to ent-kaurene and ent-isokaurene likely requires the activity two different synthases. In rice, these labdane-related diterpene cyclases show show quite stringent specificity. For example, OsKS1 (kaurane synthase 1) produces ent-kaurene whereas OsKSL5/6 (kaurane-synthase-like 5/6) appears to primarily catalyze the formation of ent-isokaurene [PMID 17141283]. Maize may have similarly stereospecific kaurene synthases.

The remainder of the reactions in the pathway are likely catalyzed by one or more cytochrome p450 enzymes and the predicted NADPH cofactors and oxygen inputs have been included on that basis. It is likely that these p450 enzymes would catalyze the formation of an alcohol and then its conversion to an aldehyde and finally a carboxylic acid to give rise to kauralexin A1 and kauralexin B1. The same series of reactions would likely be repeated on a different carbon atom to produce first two alcohols (not shown) followed by aldehydes kauralexin A3 and kauralexin B3 and finally the dicarboxylates kauralexin A2 and kauralexin B2. This series of reactions has been observed for several other p450 enzymes that act in plant secondary metabolism, such as those that participate in costunolide biosynthesis and gibberellin metabolism [PMID 12127586, 20351109, 11722763].

Identification of all of the unknown enzymes and the intermediate compounds that participate in kauralexin biosynthesis will lead to a better understanding of this overall pathway and its role in maize defense against fungi, herbivory, and other biotic threats.
